Lipopolysaccharide biosynthesis in Rhodopseudomonas palustris (strain ATCC BAA-98 / CGA009)

Class: Bacterial outer membrane biogenesis

Member: 2-dehydro-3-deoxyphosphooctonate aldolase, gene kdsA (RPA2879), UniProt P61657, EC 2.5.1.55
  D-arabinose 5-phosphate + phosphoenolpyruvate + H2O = 3-deoxy-alpha-D-manno-2-octulosonate-8-phosphate + phosphate [RHEA:14053]
  Location: Cytoplasm
  Evidence for the pathway: by sequence model
Member: 3-deoxy-manno-octulosonate cytidylyltransferase, gene kdsB (RPA3694), UniProt Q6N3J9, EC 2.7.7.38
  3-deoxy-alpha-D-manno-oct-2-ulosonate + CTP = CMP-3-deoxy-beta-D-manno-octulosonate + diphosphate [RHEA:23448]
  Location: Cytoplasm
  Evidence for the pathway: by sequence model
